Organism: Homo sapiens

Regulation collected from pathway and interaction resources:
WEE1 (Wee1-like protein kinase) acts on [this gene product] [HPRD, IntAct, Lit-BM-17, PhosphoPoint, SPIKE; PMID 15070733, 16085715, 25241761, 22017875, 25332235, 25515538, 25900982, 17145710]
AR (Androgen receptor) regulates transcription of [this gene product] [HTRIdb; PMID 20610535]
FOXP3 (Forkhead box protein P3) regulates transcription of [this gene product] [HTRIdb; PMID 20554955]
Binding partners, no direction known: AMER1 [HINT, IntAct; PMID 17510365, 33961781]; CUL1 [HINT, HPRD, InnateDB, IntAct, KEGG, Lit-BM-17, NetPath, SPIKE, Wang; PMID 10321728, 10644755, 14603323, 18354482, 19615732, 21145461, 25241761, 10230406, 19150432, 22851693, 24500709, 25332235, 25515538, 25609649, 25900982, 10066435]; [this gene product] [HPRD, NetPath; PMID 10644755, 10066435]; FOXN2 [HINT, IntAct; PMID 25609649, 33961781]; IFNAR1 [ELM, HINT, HPRD, InnateDB, IntAct, LMPID; PMID 14532120, 15337770, 18056411, 33961781]; NFKB1 [CancerCellMap, HINT, HPRD, InnateDB, SPIKE; PMID 12482991, 33961781, 10755617]; NFKBIB [IntAct, Lit-BM-17, SPIKE; PMID 14743216, 25241761, 17145710]; REST [HINT, InnateDB, IntAct; PMID 18354482, 18354483]

Intercellular roles and location: intracellular
NetPath pathways: Prolactin; Tumor necrosis factor (TNF) alpha
SignaLink pathways: B-cell receptor; TGF; WNT

Target: FBXW11
Identifier: Q9UKB1
Protein name: F-box/WD repeat-containing protein 11